BioR regulon
Bradyrhizobium sp. BTAi1, RegPrecise 3

Biological process: Biotin biosynthesis
Regulator family: GntR/Others
Regulator locus tag: BBta_2775
Regulog: BioR - Rhizobiales
Regulator type: Transcription factor
Regulation mode: repressor
Size: 5 genes in 2 operons
Method: comparative genomics reconstruction; positions are relative to the first gene's start codon

Regulated operons:
- bioR. Site: TAATCTATAA at -83 (score 4.2). Genes: bioR (BBta_2775): Biotin metabolism regulatory protein BioR, GntR family.
- bioB-bioF-bioD-bioA. Site: TTATAGATTA at -49 (score 4.2). Genes: bioB (BBta_2776): Biotin synthase (EC 2.8.1.6); bioF (BBta_2777): 8-amino-7-oxononanoate synthase (EC 2.3.1.47); bioD (BBta_2778): Dethiobiotin synthetase (EC 6.3.3.3); bioA (BBta_2779): Adenosylmethionine-8-amino-7-oxononanoate aminotransferase (EC 2.6.1.62).
